# class t2 taste 2 sensory taste 2
Organism: Homo sapiens
Source: GPCRdb, functional category of intercellular communication
Parent category: receptor

Members (25):
1. TAS2R1, TAS2R10, TAS2R13, TAS2R14, TAS2R16, TAS2R19, TAS2R20, TAS2R3, TAS2R30, TAS2R31, TAS2R38, TAS2R39, TAS2R4, TAS2R40, TAS2R41, TAS2R42, TAS2R43, TAS2R45, TAS2R46, TAS2R5, TAS2R50, TAS2R60, TAS2R7, TAS2R8, TAS2R9